# D-mannose aldose-ketose-isomerase
KEGG reaction R00877

## Equation
D-Mannose <=> D-Fructose

## Compounds
D-Fructose (C00095, C6H12O6)
D-Mannose (C00159, C6H12O6)

## Substrate-product pairs
D-Fructose / D-Mannose (RC00376)

## Pathways
Fructose and mannose metabolism (map00051)
Metabolic pathways (map01100)

## Enzymes
mannose isomerase (EC 5.3.1.7)

## Cross-references
RHEA: 22607
